L-leucine biosynthesis in Bordetella bronchiseptica (strain ATCC BAA-588 / NCTC 13252 / RB50) (Alcaligenes bronchisepticus)

Class: Amino-acid biosynthesis

Sub-pathway: L-leucine from 3-methyl-2-oxobutanoate
Step 2 of 4: 3-isopropylmalate dehydratase large subunit, gene leuC (BB2130), UniProt Q7WKH6, EC 4.2.1.33
  (2R,3S)-3-isopropylmalate = (2S)-2-isopropylmalate [RHEA:32287]
  Cofactors: [4Fe-4S] cluster
  Function: Catalyzes the isomerization between 2-isopropylmalate and 3-isopropylmalate, via the formation of 2-isopropylmaleate.
  Evidence for the pathway: by sequence model
Step 2 of 4: 3-isopropylmalate dehydratase small subunit 1, gene leuD1 (BB2131), UniProt Q7WKH5, EC 4.2.1.33
  (2R,3S)-3-isopropylmalate = (2S)-2-isopropylmalate [RHEA:32287]
  Evidence for the pathway: by sequence model
Step 2 of 4: 3-isopropylmalate dehydratase small subunit 2, gene leuD2 (BB2818), UniProt Q7WIN3, EC 4.2.1.33
  (2R,3S)-3-isopropylmalate = (2S)-2-isopropylmalate [RHEA:32287]
  Evidence for the pathway: by sequence model
Step 3 of 4: 3-isopropylmalate dehydrogenase 1, gene leuB1 (BB1014), UniProt Q7WNM3, EC 1.1.1.85
  (2R,3S)-3-isopropylmalate + NAD(+) = 4-methyl-2-oxopentanoate + CO2 + NADH [RHEA:32271]
  Cofactors: Mg(2+), Mn(2+)
  Location: Cytoplasm
  Evidence for the pathway: by sequence model
Step 3 of 4: 3-isopropylmalate dehydrogenase 2, gene leuB2 (BB2132), UniProt Q7WKH4, EC 1.1.1.85
  (2R,3S)-3-isopropylmalate + NAD(+) = 4-methyl-2-oxopentanoate + CO2 + NADH [RHEA:32271]
  Cofactors: Mg(2+), Mn(2+)
  Location: Cytoplasm
  Function: Catalyzes the oxidation of 3-carboxy-2-hydroxy-4-methylpentanoate (3-isopropylmalate) to 3-carboxy-4-methyl-2-oxopentanoate. The product decarboxylates to 4-methyl-2 oxopentanoate.
  Evidence for the pathway: by sequence model
